Organism: Pseudomonas aeruginosa PAO1
Location: Cytoplasmic
General function: histidine biosynthetic process

Protein: conserved hypothetical protein (PA4939); also called hisX